OptFlux repository model iLB1027: Valine, leucine and isoleucine degradation
Organism: an organism that the file does not name
2 reactions and 3 genes.
The model file names no subsystems; reactions are grouped by the subsystem or pathway that their identifiers have in BiGG, VMH, KEGG or MetaCyc, so a group may be only a fragment of its pathway.

reaction | equation | compartment | EC | gene rule | PMID
Methylcrotonoyl-coa carboxylase | 3-Methylcrotonyl-CoA + ATP + Bicarbonate -> Phosphate + ADP + 3-Methylglutaconyl-CoA + H+ | mitochondrion | 6.4.1.4 | G_307653 and G_308259 | -
Methylglutaconyl-coa hydratase | H2O + 3-Methylglutaconyl-CoA <-> (S)-3-Hydroxy-3-methylglutaryl-CoA | mitochondrion | 4.2.1.18 | G_309435 | -

Genes: G_309435, G_307653, G_308259